EC 4.2.3.121: (+)-alpha-pinene synthase (BRENDA)
Reaction: geranyl diphosphate = (+)-alpha-pinene + diphosphate
Class: Lyases > Carbon-oxygen lyases > Acting on phosphates
Synonyms: (+)-alpha-pinene cyclase, (+)-pinene cyclase, cyclase I, cyclase III, limonene synthase, LIMS, PINS, TPS-(+)apin1
KEGG pathways: Biosynthesis of secondary metabolites; Monoterpenoid biosynthesis
MetaCyc pathways: fenchol biosynthesis II; monoterpene biosynthesis; oleoresin monoterpene volatiles biosynthesis

Protein in Salvia officinalis: studied in [Wagschal 1994, Croteau 1988, Croteau 1989a, Croteau 1989b, Pyun 1994, Wheeler 1986, McGeady 1995, Gambliel 1984]
Substrates and products in Salvia officinalis: geranyl diphosphate -> (+)-alpha-pinene + diphosphate (product: 31% (+)-alpha-pinene, 29% (+)-camphene) [Wagschal 1994]; geranyl diphosphate -> (+)-alpha-pinene + diphosphate (product: 36% (+)-alpha-pinene, 45% (+)beta-pinene) [Wagschal 1994]; product distribution varies with deuterium substitution at C4 and C10 of substrate. Kinetic isotope effects strongly indicate multiple bicyclic olefin production through the partitioning of common carbocation intermediates [Wagschal 1994]; (3R)-linalyl diphosphate -> (+)-alpha-pinene + diphosphate ((3R)-enantiomer is preferred over (3S)-enantiomer; product: products are (+)-camphene and (+)alpha-pinene) [Croteau 1988]; (3S)-linalyl diphosphate -> (-)-alpha-pinene + diphosphate ((3R)-enantiomer is preferred over (3S)-enantiomer; product: products are (-)-camphene and (-)alpha-pinene) [Croteau 1988]; geranyl diphosphate -> (+)-alpha-pinene + diphosphate (product: products are (+)-camphene and (+)alpha-pinene) [Croteau 1988]; neryl diphosphate -> (+)-alpha-pinene + diphosphate (product: products are (+)-camphene and (+)alpha-pinene) [Croteau 1988]; (3R)-linalyl diphosphate -> (+)-alpha-pinene + diphosphate (product: products are 62% (+)-alpha-pinene, 6% camphene, 11% limonene, 7% terpinolene, 10% myrcene, 1% cis-ocimene, 4% trans-ocimene) [Croteau 1989a]; (3S)-linalyl diphosphate -> (+)-alpha-pinene + diphosphate (product: products are 9% (+)-alpha-pinene, 9% camphene, 34% limonene, 28%% terpinolene, 11% myrcene, 2% cis-ocimene, 6% trans-ocimene) [Croteau 1989a]; geranyl diphosphate -> (+)-alpha-pinene + diphosphate (product: products are 49% (+)-alpha-pinene, 30% camphene, 10% limonene, 5% terpinolene, 6% myrcene) [Croteau 1989a]; reaction follows a cisoid,anti-endo-pattern. In the case of geranyl diphosphate, a preassociation mechanism is suggested in which optimum folding of the terpenyl chain precedes the initial ionization step. The alternate substrates are ionized by the cyclases prior to their achieving the optimum orientation for bicyclization [Croteau 1989a]; neryl diphosphate -> (+)-alpha-pinene + diphosphate (product: products are 14% (+)-alpha-pinene, 9% camphene, 62% limonene, 8% terpinolene, 6% myrcene) [Croteau 1989a]; geranyl diphosphate -> (+)-alpha-pinene + diphosphate (product: reaction proceeds stereoselectively to (+)-borneol, which is oxidised to (+)-camphor. Configuration at C1 of geranyl pyrophosphate is retained in the enzymatic transformations. The 1-proR-hydrogen of neryl diphosphate gives rise to the exo-alpha-hydrogen of (+)-camphor, and the 1-proS-hydrogen to the endo-alpha-hydrogen, whereas the 1-proS-hydrogen of this precursor gives rise to the exo-alpha-hydrogen of the enantiomeric (-)-camphor, and the 1-proR-hydrogen to the endo-alpha-hydrogen. The configuration at C1 of neryl pyrophosphate is inverted in the cyclizations to alpha- and beta-pinene, and fully consistent with the cyclization model) [Croteau 1989b]
Substrates and products in Salvia officinalis: geranyl diphosphate -> (+)-alpha-pinene + diphosphate (product: products of cyclase I are (+)-alpha-pinene and (+)-camphene, products of cyclase III are (+)-alpha-pinene and (+)-beta-pinene) [Pyun 1994]; enzymes removes the C4-proR-hydrogen of the substrate, the C3 proton trans to the dimethyl bridge of the pinyl nucleus, with a stereoselectivity exceeding 94% in the formation of (+)-alpha-pinene [Pyun 1994]; geranyl diphosphate -> (+)-alpha-pinene + diphosphate (product: products are 25% (+)-alpha-pinene, 25% (+)-camphene, 43% (+)-limonene, and 7% myrcene. Reaction in organic solvent gives the same olefin distribution as in aqueous buffer) [Wheeler 1986]; (RS)-alpha-terpinyl diphosphate -> limonene + diphosphate (product: about 90% limonene, 10% terpinolene) [McGeady 1995]; geranyl diphosphate -> (+)-alpha-pinene + diphosphate (product: reaction proceeds via (3R)-linalyl diphosphate and the (4R)-alpha-terpinyl cation. Products are (+)-alpha-pinene, and lesser amounts of related olefins) [McGeady 1995]; geranyl diphosphate -> (+)-alpha-pinene + diphosphate (product: products are (+)-camphene, (+)-alpha-pinene and (+)-limonene) [Gambliel 1984]; each product exhibits the same absolute configuration at the center derived from C-6 of geranyl diphosphate, i e. the isopropylidene-substituted carbon [Gambliel 1984]
Metals and ions in Salvia officinalis: Mg2+ (required) [Wheeler 1986]; Mg2+ (preferred divalent cation, Km value about 3 mM) [McGeady 1995]; Mg2+ (or Mn2+, required. Mg2+ is preferred over Mn2+) [Gambliel 1984]; Mn2+ (or Mn2+, required. Mg2+ is preferred over Mn2+, Mn2+ shows 60-70% of the activity with Mg2+) [Gambliel 1984]
Inhibitors (-) in Salvia officinalis: (+)-(1R)-N,N,4-trimethyl-3-cyclohexenamine (aza-analogue of terpenyl cation, uncompetitive) [McGeady 1995]; (+)-dimethyl-[(1R)-4-methylcyclohex-3-en-1-yl]sulfonium iodide (thia-analogue of terpenyl cation, uncompetitive/noncompetitive) [McGeady 1995]; (-)-(1S)-N,N,4-trimethyl-3-cyclohexenamine (aza-analogue of terpenyl cation, uncompetitive) [McGeady 1995]; (-)-dimethyl-[(1S)-4-methylcyclohex-3-en-1-yl]sulfonium iodide (thia-analogue of terpenyl cation, uncompetitive/noncompetitve) [McGeady 1995]; 4-hydroxymercuribenzoate [Gambliel 1984]; diphosphate [Gambliel 1984]; N-ethylmaleimide [Gambliel 1984]
Ki in Salvia officinalis: 0.0007 mM for (-)-(1S)-N,N,4-trimethyl-3-cyclohexenamine (pH 5.8, 31°C, presence of diphosphate) [McGeady 1995]; 0.001 mM for (+)-(1R)-N,N,4-trimethyl-3-cyclohexenamine (pH 5.8, 31°C, presence of diphosphate) [McGeady 1995]; 0.0011 mM for (-)-(1S)-N,N,4-trimethyl-3-cyclohexenamine (pH 5.8, 31°C) [McGeady 1995]; 0.002 mM for (+)-(1R)-N,N,4-trimethyl-3-cyclohexenamine (pH 5.8, 31°C) [McGeady 1995]; 0.004 mM for (-)-dimethyl-[(1S)-4-methylcyclohex-3-en-1-yl]sulfonium iodide (pH 5.8, 31°C, presence of diphosphate) [McGeady 1995]; 0.0058 mM for (+)-dimethyl-[(1R)-4-methylcyclohex-3-en-1-yl]sulfonium iodide (pH 5.8, 31°C, presence of diphosphate) [McGeady 1995]; 0.0071 mM for (-)-dimethyl-[(1S)-4-methylcyclohex-3-en-1-yl]sulfonium iodide (pH 5.8, 31°C) [McGeady 1995]; 0.0092 mM for (+)-dimethyl-[(1R)-4-methylcyclohex-3-en-1-yl]sulfonium iodide (pH 5.8, 31°C) [McGeady 1995]
KM in Salvia officinalis: 0.0021 mM for geranyl diphosphate (pH 6.5, 30°C) [Croteau 1989a]; 0.004 mM for (3R)-linalyl diphosphate (pH 6.5, 30°C) [Croteau 1989a]; 0.0049 mM for (3S)-linalyl diphosphate (pH 6.5, 30°C) [Croteau 1989a]; 0.006 mM for neryl diphosphate (pH 6.5, 30°C) [Croteau 1989a]; 0.001 mM for geranyl diphosphate (pH 5.8, 31°C) [McGeady 1995]; 0.0025 mM for (RS)-alpha-terpinyl diphosphate (pH 5.8, 31°C) [McGeady 1995]
Localisation in Salvia officinalis: soluble [Gambliel 1984]
Source tissue in Salvia officinalis: leaf [Croteau 1989b]; leaf (immature leaf) [Gambliel 1984]
Molecular weight in Salvia officinalis: 100000 Da (gel filtration) [Croteau 1989b]; 95000 Da (gel filtration) [Gambliel 1984]
pH optimum in Salvia officinalis: 6 (aqueous assay) [Wheeler 1986]; 6.2 (assay in hexane) [Wheeler 1986]; 6 [Gambliel 1984]
Temperature optimum in Salvia officinalis: 31 °C [Wheeler 1986]
Temperature range in Salvia officinalis: 20 °C (55% of maximum activity) [Wheeler 1986]; 58 °C (20% of maximum activity) [Wheeler 1986]
pI in Salvia officinalis: 4.5 (or below, isoelectric focusing) [Gambliel 1984]
Storage in Salvia officinalis: lyophilization and rehydration in destilled water results in loss of about 10% of activity [Wheeler 1986]
Organic solvents in Salvia officinalis: diisopropyl ether (enzyme is active in hexane, hexadecane, diisopropyl ether, or distilled water, and gives rise to the same olefin distribution of 25% (+)-alpha-pinene, 25% (+)-camphene 43% (+)-limonene, 7% myrcene) [Wheeler 1986]; hexadecane (enzyme is active in hexane, hexadecane, diisopropyl ether, or distilled water, and gives rise to the same olefin distribution of 25% (+)-alpha-pinene, 25% (+)-camphene 43% (+)-limonene, 7% myrcene) [Wheeler 1986]; hexane (enzyme is active in hexane, hexadecane, diisopropyl ether, or distilled water, and gives rise to the same olefin distribution of 25% (+)-alpha-pinene, 25% (+)-camphene 43% (+)-limonene, 7% myrcene. Reactions run in hexane generate product at roughly one-third the rate of companion assays in which the lyophilized protein is rehydrated in distilled water. Relative proportion of alpha-pinene in product distribution is optimal in presence of 5-10% water) [Wheeler 1986]; enzyme is active in hexane, hexadecane, diisopropyl ether, or distilled water, and gives rise to the same olefin distribution of 25% (+)-alpha-pinene, 25% (+)-camphene 43% (+)-limonene, 7% myrcene [Wheeler 1986]
Purification in Salvia officinalis: partial [Croteau 1989b]
Names used in Salvia officinalis: cyclase I [Croteau 1988, Pyun 1994, Gambliel 1984]; (+)-pinene cyclase [Croteau 1989a]; cyclase III [Pyun 1994]

Protein in Pinus taeda: isoform synthase II [Phillips 1999]; PT30 (Q84KL3) [Phillips 2003]
Substrates and products in Pinus taeda: geranyl diphosphate -> (+)-alpha-pinene + diphosphate (product: main product) [Phillips 1999]; geranyl diphosphate -> (+)-alpha-pinene + diphosphate (product: products are 97% (+)-alpha-pinene, 3% (-)-alpha-pinene) [Phillips 2003]
Metals and ions in Pinus taeda: K+ (required, Km value 7.5 mM) [Phillips 1999]; Mn2+ (absolutely required) [Phillips 1999]; not effective: Li+, Na+, Rb+, Cs+ [Phillips 1999]; K+ (required for optimum activity, NH4+ may substitute) [Phillips 2003]; Mg2+ (or Mn2+, required. 67% of reaction velocity with Mn2+) [Phillips 2003]; Mn2+ (or Mg2+, required. Mn2+ is preferred) [Phillips 2003]; NH4+ (may substitute for K+ for optimum activity) [Phillips 2003]
Inhibitors (-) in Pinus taeda: geranyl diphosphate (substrate inhibition above 0.05 mM) [Phillips 1999]
KM in Pinus taeda: 0.047 mM for geranyl diphosphate (pH 6.5, 31°C) [Phillips 2003]
Source tissue in Pinus taeda: stem [Phillips 1999]
Post-translational modification in Pinus taeda: proteolytic modification (sequence contains a putative transit peptide) [Phillips 2003]
Subunits in Pinus taeda: x * 64500, SDS-PAGE of recombinant protein lacking transit peptide [Phillips 2003]
Molecular weight in Pinus taeda: 65000 Da (gel fitration) [Phillips 1999]; 64500 Da (x * 64500, SDS-PAGE of recombinant protein lacking transit peptide) [Phillips 2003]
pH optimum in Pinus taeda: 6.1 [Phillips 1999]; 7.5 [Phillips 2003]
pH range in Pinus taeda: 5.7 (half-maximal activity) [Phillips 1999]; 7.9 (half-maximal activity) [Phillips 1999]; 6.5 (half-maximal reaction velocity) [Phillips 2003]; 7.5 (half-maximal reaction velocity) [Phillips 2003]
Crystal structure in Pinus taeda: modeling of structure against the tobacco sesquiterpene synthase 5-epi-aristolochene synthase and the monoterpene synthase bornyl diphosphate synthase from common sage [Phillips 2003]
Cloning in Pinus taeda: expression in Escherichia coli [Phillips 2003]

Protein in Lavandula angustifolia: Q2XSC6 [Landmann 2007]
Substrates and products in Lavandula angustifolia: geranyl diphosphate -> (+)-alpha-pinene + diphosphate (product: products are 39% (R)-(+)-limonene, 22% terpinolene, 16% (1R,5S)-(+)-camphene, 14% (1R,5R)-(+)-alpha-pinene, 8% beta-myrcene and traces of alpha-phellandrene. Preferential formation of the (+)-enantiomers with 94% enantiomeric purity for (1R,5R)-(+)-alpha-pinene. Product pattern changes to 46% limonene, 9% terpinolene, 23% alpha-pinene, 5% beta-myrcene and 4% alpha-phellandrene, when Mn2+ is supplied instead of Mg2+) [Landmann 2007]
Metals and ions in Lavandula angustifolia: Mg2+ (or Mn2+, required, optimum concentration 50 mM) [Landmann 2007]; Mn2+ (or Mg2+, required, optimum concentration 0.2 mM. 68% of the efficiency with Mg2+, with change in product pattern to 46% limonene, 9% terpinolene, 23% alpha-pinene, 5% beta-myrcene and 4% alpha-phellandrene, for Mn2+) [Landmann 2007]
KM in Lavandula angustifolia: 0.0474 mM for geranyl diphosphate (pH 7.5, 23°C) [Landmann 2007]
kcat in Lavandula angustifolia: 0.012 s-1 for geranyl diphosphate (pH 7.5, 23°C) [Landmann 2007]
kcat/KM in Lavandula angustifolia: 0.253 mM-1 s-1 for geranyl diphosphate (pH 7.5, 23°C) [Landmann 2007]
Subunits in Lavandula angustifolia: x * 70300, calculated [Landmann 2007]
Molecular weight in Lavandula angustifolia: 70300 Da (x * 70300, calculated) [Landmann 2007]
pH optimum in Lavandula angustifolia: 6 (optimum for maximum formation of alpha-pinene) [Landmann 2007]; 7 (optimum for total enzymic activity) [Landmann 2007]
Temperature optimum in Lavandula angustifolia: 30 °C (optimum for total enzymic activity) [Landmann 2007]; 33 °C (optimum for maximum formation of alpha-pinene) [Landmann 2007]
Cloning in Lavandula angustifolia: expression in Escherichia coli [Landmann 2007]
Names used in Lavandula angustifolia: limonene synthase [Landmann 2007]; LIMS [Landmann 2007]

Protein in Wurfbainia villosa: A0A2Z4K4P3 (i.e. Wurfbainia villosa) [Wang 2018]
Natural substrates and products in Wurfbainia villosa: geranyl diphosphate -> alpha-pinene + diphosphate [Wang 2018]
Substrates and products in Wurfbainia villosa: enzyme AvTPS1 (AvPS or pinene synthase) catalyzes geranyl diphosphate to form alpha-pinene and beta-pinene, the enzyme produces 63% beta-pinene as the major product [Wang 2018]
Metals and ions in Wurfbainia villosa: Mg2+ (required) [Wang 2018]
Function in Wurfbainia villosa: evolution (the enzyme belongs to the TPS superfamily of enzymes) [Wang 2018]; integrative volatile terpenoid profiling and transcriptomics analysis for mining the corresponding genes involved in volatile terpenoid biosynthesis, overview [Wang 2018]; physiological function (AvPS (AvTPS1) is not responsible for pinene biosynthesis in the seeds of Amomum villosum, no expression of this gene is detected in the seeds, and the expression of AvPS is not in accordance with the accumulation pattern of pinene in the leaves. But alpha-pinene is widely distributed throughout almost the whole plant, i.e. roots, creeping stems, leaves, pericarp, and seeds. beta-Pinene is found in all the tissues, except seeds. Pinene is a naturally occurring constituent of the essential oils in many plant species that has a relevant role in insect repellency and allelopathy (inhibiting root growth of the tested weed species). Gene AvPS is highly expressed in pericarp, the exterior tissue protecting the fruits against biotic stress, AvPS might be the gene involved in biotic defense in Amonum villosum) [Wang 2018]
Source tissue in Wurfbainia villosa: fruit [Wang 2018]; not in leaves and seeds [Wang 2018]; pericarp [Wang 2018]
Cloning in Wurfbainia villosa: integrative volatile terpenoid profiling and transcriptomics analysis for mining the corresponding genes involved in volatile terpenoid biosynthesis, overview [Wang 2018]
Names used in Wurfbainia villosa: AvPS [Wang 2018]; AvTPS1 [Wang 2018]; cf. EC 4.2.3.120, 4.2.3.119, and 4.2.3.122 [Wang 2018]; pinene synthase [Wang 2018]; TPS1 [Wang 2018]

Protein in Paeonia lactiflora: A0A0G3BIB7 (i.e. Paeonia albiflora) [Ma 2016]
Natural substrates and products in Paeonia lactiflora: geranyl diphosphate -> alpha-pinene + diphosphate [Ma 2016]
Substrates and products in Paeonia lactiflora: GC-MS analysis reaction product analysis. Enzyme PlPIN employs geranyl diphosphate as a specific substrate to produce alpha-pinene as a unique product [Ma 2016]
Metals and ions in Paeonia lactiflora: Mg2+ (required) [Ma 2016]
Function in Paeonia lactiflora: evolution (the enzyme belongs to the TPS enzyme superfamily, clade TPS-b, where it is clustered with monoterpene synthases) [Ma 2016]; physiological function (the terpene synthase PlPIN from Paeonia lactiflora catalyzes the conversion of geranyl pyrophosphate to alpha-pinene and is involved in the biosynthesis of paeoniflorin) [Ma 2016]
pH optimum in Paeonia lactiflora: 7 (assay at) [Ma 2016]
Temperature optimum in Paeonia lactiflora: 30 °C (assay at) [Ma 2016]
Cloning in Paeonia lactiflora: enzyme PlPIN, cloned from roots, DNA and amino acid sequence determination and analysis, sequence comparisons and phylogenetic analysis and tree, recombinant expression in Escherichia coli strain Transetta (DE3) [Ma 2016]
Names used in Paeonia lactiflora: alpha pinene sythase [Ma 2016]; alpha-pinene sythase [Ma 2016]; cf. EC 4.2.3.119 [Ma 2016]; PlPIN [Ma 2016]

Protein in Lavandula pedunculata: PINS (T1RR71) [Benabdelkader 2015]
Substrates and products in Lavandula pedunculata: geranyl diphosphate -> alpha-pinene + diphosphate (product: 93% alpha-pinene plus 4% limonene, 1.6% alpha-phellandrene, 1,1% alpha-terpinolene) [Benabdelkader 2015]; no substrate: geranylgeranyl diphosphate [Benabdelkader 2015]
Localisation in Lavandula pedunculata: chloroplast (sequence contains a chloroplast targeting signal of 50 amino acids) [Benabdelkader 2015]
Source tissue in Lavandula pedunculata: leaf [Benabdelkader 2015]
Subunits in Lavandula pedunculata: x * 45000, SDS-PAGE [Benabdelkader 2015]
Molecular weight in Lavandula pedunculata: 45000 Da (x * 45000, SDS-PAGE) [Benabdelkader 2015]
Cloning in Lavandula pedunculata: expression in Escherichi coli [Benabdelkader 2015]
Names used in Lavandula pedunculata: PINS [Benabdelkader 2015]

Protein in Lavandula viridis: PINS (T1RRI8) [Benabdelkader 2015]
Substrates and products in Lavandula viridis: geranyl diphosphate -> alpha-pinene + diphosphate (product: 90.6% alpha-pinene plus 6% limonene, 1.7% alpha-phellandrene, 1,6% alpha-terpinolene) [Benabdelkader 2015]; no substrate: geranylgeranyl diphosphate [Benabdelkader 2015]
Localisation in Lavandula viridis: chloroplast (sequence contains a chloroplast targeting signal of 50 amino acids) [Benabdelkader 2015]
Source tissue in Lavandula viridis: leaf [Benabdelkader 2015]
Subunits in Lavandula viridis: x * 45000, SDS-PAGE [Benabdelkader 2015]
Molecular weight in Lavandula viridis: 45000 Da (x * 45000, SDS-PAGE) [Benabdelkader 2015]
Cloning in Lavandula viridis: expression in Escherichi coli [Benabdelkader 2015]
Names used in Lavandula viridis: PINS [Benabdelkader 2015]

Protein in Pinus banksiana: TPS-(+)Apin1 (R9QMR1) [Hall 2013]
Substrates and products in Pinus banksiana: geranyl diphosphate -> (+)-alpha-pinene + diphosphate (product: 91.7% (+)-alpha-pinene) [Hall 2013]
Cloning in Pinus banksiana: expression in Escherichia coli [Hall 2013]
Names used in Pinus banksiana: TPS-(+)apin1 [Hall 2013]

Protein in Pinus contorta: TPS-(+)Apin1 (R9QMW2) [Hall 2013]
Substrates and products in Pinus contorta: geranyl diphosphate -> (+)-alpha-pinene + diphosphate (product: 88.2% of products) [Hall 2013]
Cloning in Pinus contorta: expression in Escherichia coli [Hall 2013]
Names used in Pinus contorta: TPS-(+)apin1 [Hall 2013]

References:
[Wagschal 1994] Wagschal, K.C.; Pyun H.J.; Coates, R.M.; Croteau, R. Monoterpene biosynthesis: Isotope effects associates with bicyclic olefin formation catalyzed by pinene synthases from sage (Salvia officinalis) (1994), Arch. Biochem. Biophys., 308, 477-487.
[Croteau 1988] Croteau, R.; Satterwhite, D.M.; Cane, D.E.; Chang, C.C. Biosynthesis of monoterpenes: Enantioselectivity in the enzymatic cyclization of (+)- and (-)-linalyl pyrophospahte to (+)- and (-) pinene and (+)- and (-)-camphene (1988), J. Biol. Chem., 263, 10063-10071.
[Croteau 1989a] Croteau, R.; Satterwhite, D.M. Biosynthesis of monoterpenes: Stereochemical implications of acyclic and monocyclic olefin formation by (+)- and (-)-pinene cyclases from sage (1989), J. Biol. Chem., 264, 15309-15315.
[Croteau 1989b] Croteau, R.; Satterwhite, D.M.; Wheeler, C.J.; Felton, N.M. Biosynthesis of monoterpenes: Stereochemistry of the enzymatic cyclization of geranyl pyrophosphate to (+)-alpha- and (-)beta-pinene (1989), J. Biol. Chem., 264, 2075-2080.
[Pyun 1994] Pyun, H.J.; Wagschal, K.C.; Jung, D.; Coates, R.M.; Croteau, R. Stereochemistry of the proton elimination in the formation of (+)- and (-)-alpha-pinene by monoterpene cyclases from sage (Salvia officinalis) (1994), Arch. Biochem. Biophys., 308, 488-496.
[Landmann 2007] Landmann, C.; Fink, B.; Festner, M.; Dregus, M.; Engel, K.H.; Schwab, W. Cloning and functional characterization of three terpene synthases from lavender (Lavandula angustifolia) (2007), Arch. Biochem. Biophys., 465, 417-429.
[Wheeler 1986] Wheeler, C.J.; Croteau, R. Terpene cyclase catalysis in organic solvent/minimal water media: demonstration and optimization of (+)-alpha-pinene cyclase activity (1986), Arch. Biochem. Biophys., 248, 429-434.
[McGeady 1995] McGeady, P.; Croteau, R. Isolation and characterization of an active-site peptide from a monoterpene cyclase labeled with a mechanism-based inhibitor (1995), Arch. Biochem. Biophys., 317, 149-155.
[Phillips 1999] Phillips, M.; Savage, T.; Croteau, R. Monoterpene synthases of loblolly pine (Pinus taeda) produce pinene isomers and enantiomers (1999), Arch. Biochem. Biophys., 372, 197-204.
[Phillips 2003] Phillips, M.A.; Wildung, M.R.; Williams, D.C.; Hyatt, D.C.; Croteau, R. cDNA isolation, functional expression, and characterization of (+)-alpha-pinene synthase and (-)-alpha-pinene synthase from loblolly pine (Pinus taeda): stereocontrol in pinene biosynthesis (2003), Arch. Biochem. Biophys., 411, 267-276.
[Gambliel 1984] Gambliel, H.; Croteau, R. Pinene cyclases I and II. Two enzymes from sage (Salvia officinalis) which catalyze stereospecific cyclizations of geranyl pyrophosphate to monoterpene olefins of opposite configuration (1984), J. Biol. Chem., 259, 740-748.
[Hall 2013] Hall, D.; Yuen, M.; Jancsik, S.; Quesada, A.; Dullat, H.; Li, M.; Henderson, H.; Arango-Velez, A.; Liao, N.; Docking, R.; Chan, S.; Cooke, J.; Breuil, C.; Jones, S.; Keeling, C.; Bohlmann, J. Transcriptome resources and functional characterization of monoterpene synthases for two host species of the mountain pine beetle, lodgepole pine (Pinus contorta) and jack pine (Pinus banksiana) (2013), BMC Plant Biol., 13, 80.
[Benabdelkader 2015] Benabdelkader, T.; Guitton, Y.; Pasquier, B.; Magnard, J.L.; Jullien, F.; Kameli, A.; Legendre, L. Functional characterization of terpene synthases and chemotypic variation in three lavender species of section Stoechas (2015), Physiol. Plant., 153, 43-57.
[Ma 2016] Ma, X.; Guo, J.; Ma, Y.; Jin, B.; Zhan, Z.; Yuan, Y.; Huang, L. Characterization of a monoterpene synthase from Paeonia lactiflora producing alpha-pinene as its single product (2016), Biotechnol. Lett., 38, 1213-1219 .
[Wang 2018] Wang, H.; Ma, D.; Yang, J.; Deng, K.; Li, M.; Ji, X.; Zhong, L.; Zhao, H. An integrative volatile terpenoid profiling and transcriptomics analysis for gene mining and functional characterization of AvBPPS and AvPS involved in the monoterpenoid biosynthesis in Amomum villosum (2018), Front. Plant Sci., 9, 846 .